microRNA: hsa-miR-33b-5p
Species: Homo sapiens
Database: miRTarBase
Content: experimentally tested microRNA to target interactions; genes are those of the organism named

Repressed targets with strong evidence (15):
- CREB1 (cAMP responsive element binding protein 1): Luciferase reporter assay, qRT-PCR; PMID 23716591
- TWIST1 (twist family bHLH transcription factor 1): Immunofluorescence, Immunohistochemistry, Luciferase reporter assay, Microarray, qRT-PCR, Western blot; PMID 25868853
- WNT10B (Wnt family member 10B): Immunoprecipitaion (IP), Luciferase reporter assay, Western blotting (site UGGACUAAGAUGAAAUGCA); PMID 32346990
- ZEB1 (zinc finger E-box binding homeobox 1): Immunofluorescence, Luciferase reporter assay, Western blot; Immunofluorescence, Immunohistochemistry, Luciferase reporter assay, Microarray, qRT-PCR, Western blot; PMID 26459797, 25868853
- RORA (RAR related orphan receptor A): Luciferase reporter assay, qRT-PCR; PMID 23716591
- SRC (SRC proto-oncogene, non-receptor tyrosine kinase): Luciferase reporter assay, qRT-PCR; PMID 23716591
- ABCA1 (ATP binding cassette subfamily A member 1): Luciferase reporter assay (site AACUGGAUACUGUACUGAUACUAUUCAAUGCAAUGCAAUUCAAUGCAAUGAAAACAAAA, AACUGGAUACUGUACUGAUACUAUUCAAUCGAAUGCAAUUCAAUCGAAUGAAAACAAAA); PMID 20466882
- MYC (MYC proto-oncogene, bHLH transcription factor): Immunohistochemistry, qRT-PCR, Western blot (site 5'UCAAAUGCAUGAUCAAAUGCAAC3'); PMID 26729612
- BCL2 (BCL2 apoptosis regulator): qRT-PCR, Western blot; PMID 18803879
- G6PC1 (glucose-6-phosphatase catalytic subunit 1): Luciferase reporter assay, qRT-PCR; PMID 23716591
- XIAP (X-linked inhibitor of apoptosis): Luciferase reporter assay, qRT-PCR, Western blot (site auaggaCAAUCAUCAAUGCAu); PMID 27456358
- HMGA2 (high mobility group AT-hook 2): Luciferase reporter assay (site TAACAATGCAACTT, AATAATGCATGAT); Flow, Luciferase reporter assay, qRT-PCR, Western blot (site GGGACACAGCUUAACAAUGCAA, GGGACACUGAUUCAGGUCUAAA); Immunofluorescence, Immunohistochemistry, Luciferase reporter assay, Microarray, qRT-PCR, Western blot (site GCAAUGCAAG); PMID 26830228, 28436711, 25868853
- CCND1 (cyclin D1): Luciferase reporter assay, qRT-PCR (site GUAUGA); PMID 31822509
- PCK1 (phosphoenolpyruvate carboxykinase 1): Luciferase reporter assay, qRT-PCR; PMID 23716591
- PIM1 (Pim-1 proto-oncogene, serine/threonine kinase): Flow, Luciferase reporter assay, Microarray, qRT-PCR, Western blot; PMID 22983447

Weak evidence from CLASH, PMID 23622248 (4):
- ADCY9 (adenylate cyclase 9)
- BPTF (bromodomain PHD finger transcription factor)
- IMPDH2 (inosine monophosphate dehydrogenase 2)
- SRP14 (signal recognition particle 14)

Weak evidence from HITS-CLIP, PMID 19536157 (4):
- G2E3 (G2/M-phase specific E3 ubiquitin protein ligase)
- CAPRIN1 (cell cycle associated protein 1)
- ATF7IP (activating transcription factor 7 interacting protein)
- ULK2 (unc-51 like autophagy activating kinase 2)

Weak evidence from HITS-CLIP, PMID 23313552 (6):
ARID5B, SPIN4, RTN3, ITGBL1, ZNF208, SSR2

Weak evidence from HITS-CLIP, PMID 23824327 (18):
LRRC40, TMEM170A, NADSYN1, CCDC171, PALLD, CDH6, ARHGAP31, OSCP1, FER, REEP1, ARPC1B, RNF157, RAET1E, TMEM170B, ONECUT3, ZNF347, EDN1, HBS1L

Weak evidence from HITS-CLIP, PMID 27418678 (5):
KCTD16, HEG1, ADAM12, GLCCI1, PAX4

Weak evidence from PAR-CLIP, HITS-CLIP, PMID 21572407 (1):
- ACSL4 (acyl-CoA synthetase long chain family member 4)

Weak evidence from PAR-CLIP, PMID 20371350 (9):
ACTB CCDC71L RMND5A RRP7A SIX1 TMEM98 TSKU ZCCHC14 ZNF415

Weak evidence from PAR-CLIP, PMID 21572407 (9):
ABHD2, DUSP8, PAPOLG, PGM3, SLC16A1, STXBP2, TENT5C, YWHAH, ZNF223

Weak evidence from PAR-CLIP, PMID 22012620 (5):
- AGO2 (argonaute RISC catalytic component 2)
- PLEKHA8 (pleckstrin homology domain containing A8)
- SKIL (SKI like proto-oncogene)
- SNTB2 (syntrophin beta 2)
- TRPC4 (transient receptor potential cation channel subfamily C member 4)

Weak evidence from PAR-CLIP, PMID 22100165 (3):
GM2A, PPIC, ZNF583

Weak evidence from PAR-CLIP, PMID 22291592 (1):
- ARHGAP15 (Rho GTPase activating protein 15)

Weak evidence from PAR-CLIP, PMID 23446348 (8):
GIGYF1, GAS1, RBBP9, SOCS5, RBM33, KPNA4, MTRNR2L6, PSAT1

Weak evidence from PAR-CLIP, PMID 23592263 (5):
CNOT4, NUFIP2, SEMA7A, SLC30A1, YWHAG

Weak evidence from PAR-CLIP, PMID 24398324 (4):
MAPK8 SECISBP2L PABPC3 ZNF281

Weak evidence from PAR-CLIP, PMID 26701625 (2):
SLC7A5, PPP1R14B

Weak evidence from PAR-CLIP, PMID 27292025 (4):
H2BC12, TNS1, ATP6V0E1, CRK
